# General transcription factor TFIIIC complex
Organism: Homo sapiens
Complex Portal accession: CPX-2373

Transcription factor required for Pol III transcription complex assembly. Mediates tRNA and 5S RNA gene activation by binding to intragenic promoter elements. Assembles the initiation complex TFIIIB (CPX-2396/CPX-2397)-TFIIIC-tDNA upstream of the transcription start site, which is sufficient for RNA polymerase III (CPX-2393/CPX-7482) recruitment and function.

Properties: The six subunits are divided into two DNA-binding subcomplexes (tauA and tauB) which each bind to its respective, highly conserved promoter sequence, the A box and B box. GTF3C4 and GTF3C2 associate with each other via their WD40 domains. GTF3C1-WH1 (1-163) engages with the WH2 domain (175-247) and binds two zinc fingers of the GTF3C4 C-terminal domain.Upon DNA binding, the GTF3C1-WH3 (253-337) and the eWH-domains (612-714) become ordered and facilitate B-box (65-75) DNA recognition together with WH2 and WH4. The DNA is additionally stabilized by a positively charged surface of GTF3C2. GTF3C6-GTF3C5 form a heterodimer that binds the C-terminal TPR domain of GTF3C3. GTF3C1 links tauA and tauB with an approximately 550-residue flexible linker between its N and C termini.

Gene Ontology: transcription factor TFIIIC complex (GO:0000127); RNA polymerase III general transcription initiation factor activity (GO:0000995); RNA polymerase III transcription regulatory region sequence-specific DNA binding (GO:0001016); transcription initiation at RNA polymerase III promoter (GO:0006384); nucleus (GO:0005634)

Components:
- GTF3C1 (General transcription factor 3C polypeptide 1, UniProt Q12789)
- GTF3C2 (General transcription factor 3C polypeptide 2, UniProt Q8WUA4)
- GTF3C6 (General transcription factor 3C polypeptide 6, UniProt Q969F1)
- GTF3C4 (General transcription factor 3C polypeptide 4, UniProt Q9UKN8)
- GTF3C5 (General transcription factor 3C polypeptide 5, UniProt Q9Y5Q8)
- GTF3C3 (General transcription factor 3C polypeptide 3, UniProt Q9Y5Q9)

EC: 2.3.1.48
Rhea reactions: RHEA:45948
Reactome: R-HSA-83698
PDB structures: 8CLI, 8CLJ, 8CLK, 8CLL
EMDB maps: EMD-16716, EMD-16713, EMD-16714, EMD-16715, EMD-16717, EMD-17446, EMD-17447
Evidence: physical interaction evidence used in manual assertion (ECO:0000353); intact:EBI-36480786
References: PMID 17409385, PMID 37418517, PMID 30053100